4-hydroxysphinganine ceramide fatty acyl 2-hydroxylase
Rhea reaction RHEA:64532

Enzyme classification: EC 1.14.18.6, 4-hydroxysphinganine ceramide fatty acyl 2-hydroxylase
Equation: an N-(1,2 saturated very-long-chain fatty acyl)-(R)-4-hydroxysphingoid base + 2 Fe(II)-[cytochrome b5] + O2 + 2 H(+) = an N-(2R-hydroxy-very-long-chain fatty acyl)-(R)-4-hydroxysphingoid base + 2 Fe(III)-[cytochrome b5] + H2O
Left side:
- an N-(1,2 saturated very-long-chain fatty acyl)-(R)-4-hydroxysphingoid base [N-(1,2-saturated very-long-chain fatty acyl)-(R)-4-hydroxysphingoid base]: CHEBI:155887; formula C6H11NO4R2, charge 0; SMILES *CC(=O)N[C@@H](CO)[C@H](O)[C@@H](*)O
- O2 [dioxygen]: CHEBI:15379; formula O2, charge 0; SMILES O=O
- 2 x Fe(II)-[cytochrome b5]: GENERIC:10438; reactive part Fe(2+) (CHEBI:29033)
- 2 x H(+) [hydron]: CHEBI:15378; formula H, charge 1; SMILES [H+]
Right side:
- an N-(2R-hydroxy-very-long-chain fatty acyl)-(R)-4-hydroxysphingoid base [N-[(R)-2-hydroxy-very-long-chain fatty acyl]-(R)-4-hydroxysphingoid base]: CHEBI:155886; formula C6H11NO5R2, charge 0; SMILES *[C@@H](O)C(=O)N[C@@H](CO)[C@H](O)[C@@H](*)O
- H2O [water]: CHEBI:15377; formula H2O, charge 0; SMILES O
- 2 x Fe(III)-[cytochrome b5]: GENERIC:10439; reactive part Fe(3+) (CHEBI:29034)
Reaction SMILES (left to right): *CC(=O)N[C@@H](CO)[C@H](O)[C@@H](*)O.[Fe+2].[Fe+2].O=O.[H+].[H+]>>*[C@@H](O)C(=O)N[C@@H](CO)[C@H](O)[C@@H](*)O.[Fe+3].[Fe+3].[H]O[H]
Status: approved, chemically balanced.
Gene Ontology function: GO:0120521 4-hydroxysphinganine ceramide fatty acyl 2-hydroxylase activity
Cross-references: MetaCyc RXN-20394
Specific form of: an N-(1,2 saturated acyl)-(4R)-hydroxysphinganine + 2 Fe(II)-[cytochrome b5] + O2 + 2 H(+) = an N-(2R-hydroxyacyl)-4R-hydroxysphinganine + 2 Fe(III)-[cytochrome b5] + H2O (RHEA:46520)

Literature: PMID:9368039, PMID:9559540, PMID:9353282, PMID:26977056
